MNXR134659: reaction in the MetaNetX namespace

Reaction: 7 malonyl-CoA (MNXM1106093) + 5 methylmalonyl-CoA (MNXM1107905) + (2S)-2-methylbutanoyl-CoA (MNXM1364163) = 12 CO2 (MNXM13) + 6,8a-seco-6,8a-deoxy-5-oxoavermectin "2a" aglycone (MNXM6945) + 13 CoA (MNXM727276)
Not balanced or not checked.
Compounds:
- malonyl-CoA (MNXM1106093; chebi:57384), C24H33N7O19P3S, charge -5, SMILES CC(C)(COP(=O)([O-])OP(=O)([O-])OC[C@H]1O[C@@H](N2C=NC3=C2N=CN=C3N)[C@H](O)[C@@H]1OP(=O)([O-])[O-])[C@@H](O)C(=O)NCCC(=O)NCCSC(=O)CC(=O)[O-]
- methylmalonyl-CoA (MNXM1107905; chebi:59916), C25H35N7O19P3S, charge -5, SMILES CC(C(=O)[O-])C(=O)SCCNC(=O)CCNC(=O)[C@H](O)C(C)(C)COP(=O)([O-])OP(=O)([O-])OC[C@H]1O[C@@H](N2C=NC3=C2N=CN=C3N)[C@H](O)[C@@H]1OP(=O)([O-])[O-]
- (2S)-2-methylbutanoyl-CoA (MNXM1364163; chebi:88166), C26H40N7O17P3S, charge -4, SMILES CC[C@H](C)C(=O)SCCNC(=O)CCNC(=O)[C@H](O)C(C)(C)COP(=O)([O-])OP(=O)([O-])OC[C@H]1O[C@@H](N2C=NC3=C2N=CN=C3N)[C@H](O)[C@@H]1OP(=O)([O-])[O-]
- CO2 (MNXM13; chebi:16526), CO2, charge 0, SMILES O=C=O
- 6,8a-seco-6,8a-deoxy-5-oxoavermectin "2a" aglycone (MNXM6945; chebi:138851), C34H50O8, charge 0, SMILES CCC(C)[C@H]1O[C@@]2(C[C@@H]3C[C@@H](C/C=C(\C)[C@@H](O)[C@@H](C)/C=C/C=C(\C)[C@]4(O)CC(=O)C(C)=C[C@H]4C(=O)O3)O2)C[C@H](O)[C@@H]1C
- CoA (MNXM727276; chebi:57287), C21H32N7O16P3S, charge -4, SMILES CC(C)(COP(=O)([O-])OP(=O)([O-])OC[C@H]1O[C@@H](N2C=NC3=C2N=CN=C3N)[C@H](O)[C@@H]1OP(=O)([O-])[O-])[C@@H](O)C(=O)NCCC(=O)NCCS

The same reaction in each source database:
- ModelSEED rxn04341: 7 Malonyl-CoA + 2-Methylbutyryl-CoA + 5 Methylmalonyl-CoA = 13 CoA + 12 CO2 + 6,8a-Seco-6,8a-deoxy-5-oxoavermectin ''2a'' aglycone
